Biotin biosynthesis in Pseudomonas putida (strain ATCC 47054 / DSM 6125 / CFBP 8728 / NCIMB 11950 / KT2440)

Class: Cofactor biosynthesis

Member: 8-amino-7-oxononanoate synthase, gene bioF (PP_0363), UniProt Q88QX1, EC 2.3.1.47
  6-carboxyhexanoyl-[ACP] + L-alanine + H(+) = (8S)-8-amino-7-oxononanoate + holo-[ACP] + CO2 [RHEA:42288]
  Cofactors: pyridoxal 5'-phosphate
  Evidence for the pathway: by sequence model

Sub-pathway: biotin from 7,8-diaminononanoate
Step 2 of 2: Biotin synthase, gene bioB (PP_0362), UniProt Q88QX2, EC 2.8.1.6
  (4R,5S)-dethiobiotin + (sulfur carrier)-SH + 2 reduced [2Fe-2S]-[ferredoxin] + 2 S-adenosyl-L-methionine = (sulfur carrier)-H + biotin + 2 5'-deoxyadenosine + 2 L-methionine + 2 oxidized [2Fe-2S]-[ferredoxin] [RHEA:22060]
  Cofactors: [4Fe-4S] cluster, [2Fe-2S] cluster
  Function: Catalyzes the conversion of dethiobiotin (DTB) to biotin by the insertion of a sulfur atom into dethiobiotin via a radical-based mechanism.
  Evidence for the pathway: by sequence model
